Curated lipid reactions of one Homo sapiens enzyme (SwissLipids):

- GDP-beta-L-fucose + beta-D-galactosyl-(1->4)-N-acetyl-beta-D-glucosaminyl-(1->3)-beta-D-galactosyl-(1->4)-beta-D-glucosyl-(11)-ceramide => H+ + GDP + alpha-L-fucosyl-(1->3)-[beta-D-galactosyl-(1->4)]-N-acetyl-beta-D-glucosaminyl-(1->3)-beta-D-galactosyl-(1->4)-beta-D-glucosyl-(11')-N-acylsphing-4-enine [RHEA:48333]
- GDP-beta-L-fucose + beta-D-galactosyl-(1->4)-N-acetyl-beta-D-glucosaminyl-(1->3)-beta-D-galactosyl-(1->4)-N-acetyl-beta-D-glucosaminyl-(1->3)-beta-D-galactosyl-(1->4)-beta-D-glucosyl-(11')-N-acylsphing-4-enine => H+ + GDP + beta-D-galactosyl-(1->4)-N-acetyl-beta-D-glucosaminyl-(1->3)-beta-D-galactosyl-(1->4)-[alpha-L-fucosyl-(1->3)]-N-acetyl-beta-D-glucosaminyl-(1->3)-beta-D-galactosyl-(1->4)-beta-D-glucosyl-(11')-N-acylsphing-4-enine [RHEA:48337]
- alpha-N-acetylneuraminosyl-(2->3)-beta-D-galactosyl-(1->4)-N-acetyl-beta-D-glucosaminyl-(1->3)-beta-D-galactosyl-(1->4)-N-acetyl-beta-D-glucosaminyl-(1->3)-beta-D-galactosyl-(1->4)-beta-D-glucosyl-(11')-ceramide + GDP-beta-L-fucose => GDP + H+ + alpha-N-acetylneuraminosyl-(2->3)-beta-D-galactosyl-(1->4)-N-acetyl-beta-D-glucosaminyl-(1->3)-beta-D-galactosyl-(1->4)-[alpha-L-fucosyl-(1->3)]-N-acetyl-beta-D-glucosaminyl-(1->3)-beta-D-galactosyl-(1->4)-beta-D-glucosyl-(11')-ceramide [RHEA:48353]
- beta-D-galactosyl-(1->4)-N-acetyl-beta-D-glucosaminyl-(1->3)-beta-D-galactosyl-(1->4)-N-acetyl-beta-D-glucosaminyl-(1->3)-beta-D-galactosyl-(1->4)-beta-D-glucosyl-(11')-ceramide + GDP-beta-L-fucose => beta-D-galactosyl-(1->4)-N-acetyl-beta-D-glucosaminyl-(1->3)-beta-D-galactosyl-(1->4)-[alpha-L-fucosyl-(1->3)]-N-acetyl-beta-D-glucosaminyl-(1->3)-beta-D-galactosyl-(1->4)-beta-D-glucosyl-(11')-ceramide + GDP + H+ [RHEA:48365]
- beta-D-galactosyl-(1->4)-N-acetyl-beta-D-glucosaminyl-(1->3)-beta-D-galactosyl-(1->4)-beta-D-glucosyl-(11')-ceramide + GDP-beta-L-fucose => H+ + GDP + beta-D-galactosyl-(1->4)-[alpha-L-fucosyl-(1->3)]-N-acetyl-beta-D-glucosaminyl-(1->3)-beta-D-galactosyl-(1->4)-beta-D-glucosyl-(11')-ceramide [RHEA:48377]

Together, these records describe FUT5 (4-galactosyl-N-acetylglucosaminide 3-alpha-L-fucosyltransferase FUT5, Q11128), Homo sapiens.